Enzyme: D-serine ammonia-lyase
EC 4.3.1.18
Class: Lyases > Carbon-nitrogen lyases > Ammonia-lyases
Systematic name: D-serine ammonia-lyase (pyruvate-forming)
Also called: D-hydroxyaminoacid dehydratase; D-serine dehydrase; D-hydroxy amino acid dehydratase; D-serine hydrolase; D-serine dehydratase (deaminating); D-serine deaminase; D-serine hydro-lyase (deaminating)

## Reaction
  D-serine = pyruvate + NH3 (overall reaction)
  (1a) D-serine = 2-aminoprop-2-enoate + H2O
  (1b) 2-aminoprop-2-enoate = 2-iminopropanoate (spontaneous)
  (1c) 2-iminopropanoate + H2O = pyruvate + NH3 (spontaneous)

## Reactions in KEGG
  alpha-Amino acid <=> 2-Oxo acid + Ammonia (R06131)
  D-Serine <=> Pyruvate + Ammonia (R00221)

## Substrates
  D-serine; 2-aminoprop-2-enoate; 2-iminopropanoate; H2O

## Products
  pyruvate; NH3; 2-aminoprop-2-enoate; H2O; 2-iminopropanoate

## Pathways
  Glycine, serine and threonine metabolism (map00260)
  D-Amino acid metabolism (map00470)
  Metabolic pathways (map01100)

## Comment
  A pyridoxal-phosphate protein. The enzyme cleaves a carbon-oxygen bond, releasing a water molecule (hence the enzyme's original classification as EC 4.2.1.14, D-serine dehydratase) and an unstable enamine product that tautomerizes to an imine form, which undergoes a hydrolytic deamination to form pyruvate and ammonia. The latter reaction, which can occur spontaneously, can also be catalysed by EC 3.5.99.10, 2-iminobutanoate/2-iminopropanoate deaminase. Also acts, slowly, on D-threonine.

## Orthologs
  D-serine ammonia-lyase (DSD1, K20498): budding yeast DSD1
  D-serine dehydratase (dsdA, K01753): E. coli dsdA

## History
  EC 4.3.1.18 created 1961 as EC 4.2.1.14, transferred 2001 to EC 4.3.1.18

## References
  Dupourque D et al. Purification and properties of D-serine dehydrase from Escherichia coli. J Biol Chem 241:1233-8 (1966) PMID:5327100
  METZLER DE and SNELL EE. Deamination of serine.  II.  D-Serine dehydrase, a vitamin B6 enzyme from Escherichia coli. J Biol Chem 198:363-73 (1952) PMID:12999751
